MNXR164221: pyroglutamyl-peptidase II

Reaction: 5-oxo-L-proline (MNXM722719) + a histidyl-L-aminoacyl-glycine tripeptide (MNXM743816) = a pyroglutamyl-histidyl-L-aminoacyl-glycine tetrapeptide (MNXM743815) + H2O (WATER)
Not balanced or not checked.
Compounds:
- 5-oxo-L-proline (MNXM722719; chebi:58402), C5H6NO3, charge -1, SMILES O=C1CC[C@@H](C(=O)[O-])N1
- a histidyl-L-aminoacyl-glycine tripeptide (MNXM743816; metacycM:CPD-20643), C10H14N5O4*, charge 0, SMILES [*][C@H](NC(=O)[C@@H]([NH3+])CC1=CNC=N1)C(=O)NCC(=O)[O-]
- a pyroglutamyl-histidyl-L-aminoacyl-glycine tetrapeptide (MNXM743815; metacycM:CPD-20642), C15H18N6O6*, charge -1, SMILES [*][C@H](NC(=O)[C@H](CC1=CNC=N1)NC(=O)[C@@H]1CCC(=O)N1)C(=O)NCC(=O)[O-]
- H2O (WATER; mnx:WATER), H2O, charge 0, SMILES [H]O[H]
EC numbers: 3.4.19.6 (pyroglutamyl-peptidase II)

The same reaction in each source database:
- MetaCyc RXN-19148: a pyroglutamyl-histidyl-L-aminoacyl-glycine tetrapeptide + H2O => a histidyl-L-aminoacyl-glycine tripeptide + 5-oxo-L-proline
